Complex: DNA ligase IV complex
Organism: Saccharomyces cerevisiae S288C
Complex Portal accession: CPX-1665
Also called: Lif1-Lig4 complex
Assembly: Heterotrimer

DNA ligase which catalyses the final ligation step in the non-homologous end-joining DNA repair pathway. Ligates DNA strands to restore the continuity of the chromosome in non-homologous end joining DNA double-strand break repair. Interacts with the Ku70:Ku80 (CPX-1732) and MRX CPX-1872) complexes.

Properties: Forms a twisted dumbbell. The molecular interaction between LIF1 and LIG buries 4146A2 of surface area forming a C-shaped clamp.

Gene Ontology: DNA-directed 5'-3' RNA polymerase activity (GO:0003899); DNA ligase IV complex (GO:0032807); double-strand break repair via nonhomologous end joining (GO:0006303); nucleus (GO:0005634)

Components:
LIF1 (Non-homologous end-joining factor LIF1, UniProt P53150), 2 copies
DNL4 (DNA ligase 4, UniProt Q08387), 1 copy

EC: 6.5.1.1
PDB structures: 1z56
Evidence: physical interaction evidence used in manual assertion (ECO:0000353); intact:EBI-1567355